EC 1.2.1.47: 4-trimethylammoniobutyraldehyde dehydrogenase

Reaction catalysed:
- 4-(trimethylamino)butanal + NAD(+) + H2O = 4-(trimethylamino)butanoate + NADH + 2 H(+)
Class: Oxidoreductases (EC 1.-.-.-) > Acting on the aldehyde or oxo group of donors (EC 1.2.-.-) > With NAD(+) or NADP(+) as acceptor (EC 1.2.1.-)
Rhea reactions: 4-(trimethylamino)butanal + NAD(+) + H2O = 4-(trimethylamino)butanoate + NADH + 2 H(+) (RHEA:17985)
Pathways recorded on its proteins:
- Amine and polyamine biosynthesis; carnitine biosynthesis (10)
- Amine and polyamine biosynthesis; betaine biosynthesis via choline pathway; betaine from betaine aldehyde (8)

Swiss-Prot proteins (18 in 13 organisms):
- Arabidopsis thaliana (Mouse-ear cress): ALDH10A8 (Q9S795), ALDH10A9 (Q9STS1)
- Bos taurus (Bovine): ALDH9A1 (Q2KJH9)
- Danio rerio (Zebrafish) (Brachydanio rerio): aldh9a1a (Q7ZVB2), aldh9a1b (Q802W2)
- Gadus morhua subsp. callarias (Baltic cod) (Gadus callarias): aldh9A1 (P56533)
- Homo sapiens (Human): ALDH9A1 (P49189)
- Mus musculus (Mouse): Aldh9a1 (Q9JLJ2)
- Oryzias latipes (Japanese rice fish) (Japanese killifish): aldh9A1 (Q19A30)
- Pongo abelii (Sumatran orangutan) (Pongo pygmaeus abelii): ALDH9A1 (Q5R8A4)
- Rattus norvegicus (Rat): Aldh9a1 (Q9JLJ3)
- Solanum lycopersicum (Tomato) (Lycopersicon esculentum): AMADH1 (Q56R04), AMADH2 (B6ECN9)
- Spinacia oleracea (Spinach): BADH (P17202)
- Sus scrofa (Pig): ALDH9A1 (Q29228)
- Zea mays (Maize): AMADH2 (C6KEM4), AMADH1A (C0P9J6), AMADH1B (G5DDC2)
